Enzyme: CSNK2A1
Species: Arabidopsis thaliana
Database: iPTMnet
Note: the organism is that of the substrates

Substrates (phosphorylation sites) (1):
- YY1 (zinc finger (C2H2 type) family protein): S225 (RLIMS-P); PMID 28348572
